Tubulin alpha-8 chain (gene TUBA8, UniProt Q9NY65, HMDBP08599, locus 22q11.1); also called Alpha-tubulin 8, Tubulin alpha chain-like 2

Organism: Homo sapiens
EC: 3.6.5.-
Location: Cytoplasmic
General function: Involved in structural molecule activity
Specific function: Tubulin is the major constituent of microtubules. It binds two moles of GTP, one at an exchangeable site on the beta chain and one at a non-exchangeable site on the alpha-chain
Domains: Tubulin (PF00091), Tubulin_C (PF03953)

Associated metabolites
Guanosine triphosphate

Gene Ontology
Component: microtubule; macromolecular complex; protein complex
Function: guanyl nucleotide binding; gtpase activity; structural molecule activity; gtp binding; guanyl ribonucleotide binding; binding; nucleoside-triphosphatase activity; purine nucleotide binding; pyrophosphatase activity; hydrolase activity, acting on acid anhydrides, in phosphorus-containing anhydrides; hydrolase activity, acting on acid anhydrides; hydrolase activity; catalytic activity; nucleotide binding
Process: protein complex assembly; cellular process; cellular component organization or biogenesis; cellular component organization; cellular component assembly; macromolecular complex assembly; cellular protein complex assembly; microtubule-based process; microtubule-based movement; protein polymerization

References
PMID 14702039, PMID 15489334, PMID 19608861, PMID 15461802, PMID 19524510, PMID 10772959